Intracellular Calcium Disturbances Induced by Arsenic and Its Methylated Derivatives in Relation to Genomic Damage and Apoptosis Induction
Intracellular Calcium Disturbances Induced by Arsenic and Its Methylated Derivatives in Relation to Genomic Damage and Apoptosis Induction. Ana-Maria Florea, et al. Environ Health Perspect. 2005 Jun;113(6):659-664. PMC1257587, F3

. Apoptosis induced by arsenic trioxide by way of changes in mitochondrial membrane potential and increased H2O2 in cells; this lowers the mitochondrial membrane potential, leading to the release of cytochrome c and the activation of the caspase pathway. Abbreviations: ψM, mitochondrial inner transmembrane potential; Apaf-1, apoptotic protease-activating factor 1; GPx, glutathione peroxidase 1; GS, glutathione. Modified from with permission from the American Association for Cancer Research.
